Organism: Pseudomonas aeruginosa PAO1
Location: Cytoplasmic Membrane

## Gene Ontology
Component: membrane

Protein: hypothetical protein (PA2628)